ICMT-DT (Homo sapiens): relations recorded in Comparative Toxicogenomics Database
Gene-to-gene relations here were derived automatically, often by joining two papers through a shared chemical. They need not mean that one gene acts on the other.

ICMT-DT has its expression controlled by NOG [PMID 27188386].
ICMT-DT is affected by Aflatoxin B2 alpha [PMID 30157460]; O-methyleugenol [PMID 32234424]; aflatoxin B1 [PMID 27153756]; aldehyde [PMID 25014914]; benzo[a]pyrene [PMID 32234424]; butanal [PMID 26079696]; dorsomorphin [PMID 27188386]; entinostat [PMID 26272509, 27188386]; pentanal [PMID 26079696]; propanal [PMID 26079696]; silicon dioxide [PMID 25895662]; sodium arsenite [PMID 29301061]; valproic acid [PMID 25979313, 29154799].